Reaction: cis-aconitate + H2O = D-Isocitrate
Not balanced or not checked.
Compounds:
- cis-aconitate (MNXM1092518; chebi:16383), C6H3O6, charge -3, SMILES O=C([O-])/C=C(/CC(=O)[O-])C(=O)[O-]
- H2O (WATER; mnx:WATER), H2O, charge 0, SMILES [H]O[H]
- D-Isocitrate (MNXM1100078; sabiorkM:30734)

The same reaction in each source database:
- SABIO-RK: D-Isocitrate = H2O + cis-Aconitate

Names: aconitate hydratase
EC numbers: 4.2.1.3 (aconitate hydratase)
Source identifiers: SABIO-RK 16004
MetaNetX MNXR195356
